Organism: Homo sapiens
Source: CellChatDB v2

Ligand -> receptor pairs (+ joins subunits):
- TNF -> TNFRSF1A (secreted signaling; KEGG: hsa04060)
- TNF -> TNFRSF1B (secreted signaling; KEGG: hsa04060)

Ligand-side genes: TNF (Tumor necrosis factor)
Receptor genes: TNFRSF1A (Tumor necrosis factor receptor superfamily member 1A); TNFRSF1B (Tumor necrosis factor receptor superfamily member 1B)

Signalling family: TNF signalling